Pyruvate dehydrogenase E1

Organism: Homo sapiens
Cofactors: Thiamine pyrophosphate

Subunits
Pyruvate dehydrogenase E1 component subunit alpha, somatic form, mitochondrial (PDHA1, UniProt P08559), 2 copies, EC 1.2.4.1. The pyruvate dehydrogenase complex catalyzes the overall conversion of pyruvate to acetyl-CoA and CO(2), and thereby links the glycolytic pathway to the tricarboxylic cycle.
Pyruvate dehydrogenase E1 component subunit beta, mitochondrial (PDHB, UniProt P11177), 2 copies, EC 1.2.4.1. The pyruvate dehydrogenase complex catalyzes the overall conversion of pyruvate to acetyl-CoA and CO(2), and thereby links the glycolytic pathway to the tricarboxylic cycle.

Reactions catalysed
Pyruvic acid + Lipoamide => S-Acetyldihydrolipoamide-E + Carbon dioxide
Pyruvic acid => Acetyl-CoA